# heat-shock protein IbpA (ibpA, PA3126); also called hslT

Organism: Pseudomonas aeruginosa PAO1
Location: Cytoplasmic
General function: protein folding

## Gene Ontology
Process: protein folding